Left side:
- (2E)-geraniol [geraniol]: CHEBI:17447; formula C10H18O, charge 0; SMILES CC(C)=CCC/C(C)=C/CO
- hexadecanoyl-CoA [palmitoyl-CoA(4−)]: CHEBI:57379; formula C37H62N7O17P3S, charge -4; SMILES CCCCCCCCCCCCCCCC(=O)SCCNC(=O)CCNC(=O)[C@H](O)C(C)(C)COP(=O)([O-])OP(=O)([O-])OC[C@H]1O[C@@H](n2cnc3c(N)ncnc32)[C@H](O)[C@@H]1OP(=O)([O-])[O-]
Right side:
- (2E)-geranyl hexadecanoate: CHEBI:235328; formula C26H48O2, charge 0; SMILES CCCCCCCCCCCCCCCC(=O)OC/C=C(\C)CCC=C(C)C
- CoA [coenzyme A(4−)]: CHEBI:57287; formula C21H32N7O16P3S, charge -4; SMILES CC(C)(COP(=O)([O-])OP(=O)([O-])OC[C@H]1O[C@@H](n2cnc3c(N)ncnc32)[C@H](O)[C@@H]1OP(=O)([O-])[O-])[C@@H](O)C(=O)NCCC(=O)NCCS
Reaction SMILES (left to right): CC(C)=CCC/C(C)=C/CO.CCCCCCCCCCCCCCCC(=O)SCCNC(=O)CCNC(=O)[C@H](O)C(C)(C)COP(=O)([O-])OP(=O)([O-])OC[C@H]1O[C@@H](N2C=NC3=C2N=CN=C3N)[C@H](O)[C@@H]1OP(=O)([O-])[O-]>>CCCCCCCCCCCCCCCC(=O)OC/C=C(\C)CCC=C(C)C.CC(C)(COP(=O)([O-])OP(=O)([O-])OC[C@H]1O[C@@H](N2C=NC3=C2N=CN=C3N)[C@H](O)[C@@H]1OP(=O)([O-])[O-])[C@@H](O)C(=O)NCCC(=O)NCCS
Status: approved, chemically balanced.

Literature: PMID:17323080

These participants make up RHEA:85979: (2E)-geraniol + hexadecanoyl-CoA = (2E)-geranyl hexadecanoate + CoA
